Organism: Rattus norvegicus
Source: PhosphoSitePlus kinase-substrate dataset
Notation: residue and position, then seven residues on each side, with modifiable residues in lower case

Substrates (2):
- Cebpb (CCAAT/enhancer binding protein beta): S273 QKKVEQLsRELSTLR in bZIP_2 (in vitro, mouse kinase)
- Bsn (bassoon (presynaptic cytomatrix protein)): S2845 KTLQRSLsDPKPLSP (in vitro)

Kinase: Rps6ka2 (ribosomal protein S6 kinase A2)
